A mathematical model
Converted automatically from a diagram. The converter did not recognize some arrows, so a reaction below may stand for an inhibition or another kind of link.

Compartments: comp_0 (size 1); HIF1A becomes modified at 2 locations which makes it a target for the VHL  (size 1); default (size 1)

Species
- COL10A1 [default]: symbol species_0; initial 0; Ensembl ENSG00000123500
- IBSP: symbol species_1; in default; initial 0; Ensembl ENSG00000029559
- NTRK1: symbol species_2; in HIF1A becomes modified at 2 locations which makes it a target for the VHL ; initial 0; Ensembl ENSG00000198400
- adffa: symbol species_3; in comp_0; initial 0
- b3b2c: symbol species_4; in HIF1A becomes modified at 2 locations which makes it a target for the VHL ; initial 0
- HIF1A [comp_0]: symbol species_5; initial 0; Ensembl ENSG00000100644
- FOSB: symbol species_6; in default; initial 0; Ensembl ENSG00000125740
- AKT3: symbol species_7; in default; initial 0; Ensembl ENSG00000117020
- JUND: symbol species_8; in default; initial 0; Ensembl ENSG00000130522
- HIF1A [HIF1A becomes modified at 2 locations which makes it a target for the VHL ]: symbol species_9; initial 0; Ensembl ENSG00000100644
- Triiodothyronine: symbol species_10; in HIF1A becomes modified at 2 locations which makes it a target for the VHL ; initial 0; CHEBI:18258
- JUNB: symbol species_11; in default; initial 0; Ensembl ENSG00000171223
- ACAN: symbol species_12; in default; initial 0; Ensembl ENSG00000157766
- MMP13 [default]: symbol species_13; initial 0; Ensembl ENSG00000137745
- AKT1: symbol species_14; in default; initial 0; Ensembl ENSG00000142208
- FGFR2: symbol species_15; in default; initial 0; UniProt A0A0A0MR25
- COL10A1 [default]: symbol species_16; initial 0; Ensembl ENSG00000123500
- RELA: symbol species_17; in default; initial 0; Ensembl ENSG00000173039
- KDR: symbol species_18; in HIF1A becomes modified at 2 locations which makes it a target for the VHL ; initial 0; Ensembl ENSG00000128052
- a2d1b: symbol species_19; in comp_0; initial 0
- VEGFA [default]: symbol species_20; initial 0; Ensembl ENSG00000112715
- bc741: symbol species_21; in HIF1A becomes modified at 2 locations which makes it a target for the VHL ; initial 0
- COL2A1 [default]: symbol species_22; initial 0; Ensembl ENSG00000139219
- VEGFA [default]: symbol species_23; initial 0; Ensembl ENSG00000112715
- FGFR3: symbol species_24; in default; initial 0; Ensembl ENSG00000068078
- JAK2: symbol species_25; in HIF1A becomes modified at 2 locations which makes it a target for the VHL ; initial 0; Ensembl ENSG00000096968
- Hypertrophy: symbol species_26; in comp_0; initial 0
- HIF1A [HIF1A becomes modified at 2 locations which makes it a target for the VHL ]: symbol species_27; initial 0; Ensembl ENSG00000100644
- NGF [comp_0]: symbol species_28; initial 0; Ensembl ENSG00000134259
- ARNT [default]: symbol species_29; initial 0; UniProt P27540 ARNT
- DIO2: symbol species_30; in HIF1A becomes modified at 2 locations which makes it a target for the VHL ; initial 0; Ensembl ENSG00000211448
- CEBPB [comp_0]: symbol species_31; initial 0; UniProt P17676 CEBPB. Transcription factor
- SOX9: symbol species_32; in default; initial 0; Ensembl ENSG00000125398
- COL10A1 [default]: symbol species_33; initial 0; Ensembl ENSG00000123500
- FGFR1: symbol species_34; in default; initial 0; UniProt E9PKX3
- MAPK3 [default]: symbol species_35; initial 0; Ensembl ENSG00000102882
- Vascularization: symbol species_36; in comp_0; initial 0
- HIF1A [default]: symbol species_37; initial 0; Ensembl ENSG00000100644
- L-thyroxine: symbol species_38; in HIF1A becomes modified at 2 locations which makes it a target for the VHL ; initial 0; CHEBI:18332
- RUNX2 [default]: symbol species_39; initial 0; Ensembl ENSG00000124813
- Prolyl 4-hydroxylase: symbol species_40; in HIF1A becomes modified at 2 locations which makes it a target for the VHL ; initial 0; UniProt Q9NXG6 P4HTM
- GANC: symbol species_41; in default; initial 0; Ensembl ENSG00000214013
- e641d: symbol species_42; in HIF1A becomes modified at 2 locations which makes it a target for the VHL ; initial 0
- f341f: symbol species_43; in comp_0; initial 0
- STAT3: symbol species_44; in HIF1A becomes modified at 2 locations which makes it a target for the VHL ; initial 0; Ensembl ENSG00000168610
- e57ae: symbol species_45; in default; initial 0
- CNMD: symbol species_46; in HIF1A becomes modified at 2 locations which makes it a target for the VHL ; initial 0; UniProt O75829 CNMD. chondromodulin
- CEBPB [default]: symbol species_47; initial 0; UniProt P17676 CEBPB
- EPAS1: symbol species_48; in HIF1A becomes modified at 2 locations which makes it a target for the VHL ; initial 0; Ensembl ENSG00000116016. AKA HIF2A
- dda09: symbol species_49; in comp_0; initial 0
- JUN: symbol species_50; in default; initial 0; Ensembl ENSG00000177606
- AGC: symbol species_51; in default; initial 0; InterPro IPR000961
- cd55f: symbol species_52; in comp_0; initial 0
- COL2A1 [default]: symbol species_53; initial 0; Ensembl ENSG00000139219
- f8044: symbol species_54; in comp_0; initial 0
- DDR2: symbol species_55; in HIF1A becomes modified at 2 locations which makes it a target for the VHL ; initial 0; Ensembl ENSG00000162733
- FOSL2: symbol species_56; in default; initial 0; Ensembl ENSG00000075426
- HIF1A [default]: symbol species_57; initial 0; Ensembl ENSG00000100644
- PRKCA: symbol species_58; in HIF1A becomes modified at 2 locations which makes it a target for the VHL ; initial 0; Ensembl ENSG00000154229
- MMP13 [default]: symbol species_59; initial 0; Ensembl ENSG00000137745
- dc8f7: symbol species_60; in HIF1A becomes modified at 2 locations which makes it a target for the VHL ; initial 0
- COL3A1: symbol species_61; in default; initial 0; Ensembl ENSG00000168542
- NFKB1: symbol species_62; in default; initial 0; Ensembl ENSG00000109320
- VHL: symbol species_63; in default; initial 0; UniProt P40337 VHL
- CCN2: symbol species_64; in comp_0; initial 0; Ensembl ENSG00000118523
- RAS: symbol species_65; in HIF1A becomes modified at 2 locations which makes it a target for the VHL ; initial 0; pfam PF00071
- VEGFA [default]: symbol species_66; initial 0; Ensembl ENSG00000112715
- Endothelial cell proliferation
Migration
Tube formation: symbol species_67; in comp_0; initial 0
- MAPK1 [default]: symbol species_68; initial 0; Ensembl ENSG00000100030
- ARNT [HIF1A becomes modified at 2 locations which makes it a target for the VHL ]: symbol species_69; initial 0; UniProt P27540 ARNT
- RELB: symbol species_70; in default; initial 0; Ensembl ENSG00000104856
- PIK3CA: symbol species_71; in HIF1A becomes modified at 2 locations which makes it a target for the VHL ; initial 0; Ensembl ENSG00000121879
- COL2A1 [default]: symbol species_72; initial 0; Ensembl ENSG00000139219
- RUNX2 [default]: symbol species_73; initial 0; Ensembl ENSG00000124813
- FOS: symbol species_74; in default; initial 0; Ensembl ENSG00000170345
- MAPK3 [default]: symbol species_75; initial 0; Ensembl ENSG00000102882
- AKT2: symbol species_76; in default; initial 0; Ensembl ENSG00000105221
- ed2c0: symbol species_77; in comp_0; initial 0
- b9fad: symbol species_78; in HIF1A becomes modified at 2 locations which makes it a target for the VHL ; initial 0
- COL1A1: symbol species_79; in default; initial 0; Ensembl ENSG00000108821
- ARNT [default]: symbol species_80; initial 0; UniProt P27540 ARNT
- f984a: symbol species_81; in HIF1A becomes modified at 2 locations which makes it a target for the VHL ; initial 0
- NGF [default]: symbol species_82; initial 0; Ensembl ENSG00000134259
- VEGFA [comp_0]: symbol species_83; initial 0; Ensembl ENSG00000112715
- Hypoxia: symbol species_84; in HIF1A becomes modified at 2 locations which makes it a target for the VHL ; initial 0
- FGFR4: symbol species_85; in default; initial 0; hgnc FGFR4
- FGF23: symbol species_86; in default; initial 0; Ensembl ENSG00000118972
- FOSL1: symbol species_87; in default; initial 0; Ensembl ENSG00000175592
- ec2ba: symbol species_88; in comp_0; initial 0
- HIF1A [default]: symbol species_89; initial 0; Ensembl ENSG00000100644
- MAPK1 [default]: symbol species_90; initial 0; Ensembl ENSG00000100030
- LAMTOR1: symbol species_91; in default; initial 0; UniProt H0YFI1
- SPP1: symbol species_92; in default; initial 0; hgnc SPP1

Reactions
1. id4cba6e2f: EPAS1 => CEBPB [comp_0]
2. e12dd (biochemical reaction): HIF1A [HIF1A becomes modified at 2 locations which makes it a target for the VHL ] (species_9) => f984a
3. idb3180c79: KDR => PIK3CA
4. b5c77: b9fad => f8044
5. e7bc2 (biochemical reaction): HIF1A [HIF1A becomes modified at 2 locations which makes it a target for the VHL ] (species_27) => bc741
6. bbae1: b3b2c => ed2c0
7. dc835: VEGFA [default] (species_20) => KDR
8. id743d77bc (catalysis): DDR2 => Vascularization
9. id87cba5a7: Triiodothyronine => EPAS1
10. fdf41: CCN2 => Endothelial cell proliferation
Migration
Tube formation
11. idffc2c9d5: VEGFA [comp_0] => Vascularization
12. ida7da2acf: CNMD => EPAS1
13. bc206: KDR => HIF1A [comp_0]
14. a127f: Prolyl 4-hydroxylase => HIF1A [HIF1A becomes modified at 2 locations which makes it a target for the VHL ] (species_9)
15. de2b5: FGF23 => e641d
16. id7fc5084b: cd55f => a2d1b
17. e4e56: KDR => dc8f7
18. aa781: dda09 => CCN2
19. d8857: ec2ba => f341f
20. f942e: f341f => Endothelial cell proliferation
Migration
Tube formation
21. f0c99: e641d => PIK3CA
22. d4412: dda09 => NGF [comp_0]
23. fd57f: e641d => RAS
24. d6d95 (catalysis): bc741 => cd55f
25. b6f5e: f8044 => Hypertrophy
26. a0af2: HIF1A [comp_0] => VEGFA [comp_0]
27. e292a: JAK2 => STAT3
   phosphorylation Type your comment here
28. c62a6: PIK3CA => b9fad
29. a4880: b3b2c => f8044
30. cc4d6: KDR => dda09
31. bf877: RAS => b3b2c
32. idd316c2a1: NGF [default] => NTRK1
33. a1a8d (biochemical reaction): Hypoxia => HIF1A [HIF1A becomes modified at 2 locations which makes it a target for the VHL ] (species_27)
34. c7ccf: Hypoxia => Prolyl 4-hydroxylase
35. f49b4: ec2ba => NGF [comp_0]
36. ee407: KDR => PRKCA
37. d322f: CNMD => Vascularization
38. id695706a3 (biochemical reaction): CEBPB [comp_0] => adffa
39. fc4a0: KDR => ec2ba
40. d3bfc: b9fad => ed2c0
41. ca269: KDR => JAK2
42. id588c311a: Vascularization => Hypertrophy
43. fcc9a: ec2ba => CCN2
44. b71bb: NGF [comp_0] => Endothelial cell proliferation
Migration
Tube formation
45. idf4972939 (biochemical reaction): L-thyroxine => Triiodothyronine
   catalyst: DIO2
46. id23e92074: adffa => Hypertrophy
47. fb32f (biochemical reaction): ARNT [HIF1A becomes modified at 2 locations which makes it a target for the VHL ] => bc741
48. ec94a: ec2ba => VEGFA [comp_0]
49. e5181: NTRK1 => RAS

This is WP5373 (SBML model, repository egonw/daniela).

Publication: PMID 29616218

Hypoxia in osteoarthritis (OA) leads to low oxygen levels in cartilage, activating hypoxia-inducible factors (HIFs). Angiogenesis occurs in response to hypoxia, stimulating the formation of new blood vessels. Vascular endothelial growth factor (VEGF) plays a key role in angiogenesis. Dysregulation of the canonical FGF signalling pathway disrupts chondrocyte proliferation and differentiation. In OA, aberrant FGF signalling contributes to the hypertrophic chondrocyte phenotype. This phenotype is associated with increased cell size, altered gene expression and matrix degradation. Understanding these interactions may provide therapeutic insights for the treatment of OA. The pathway is based off of Figure 5 of the paper by Ellen G. J. Ripmeester Et al. (2018).
[BINDING:b0071] Interaction is not connected [STIMULATION:b6f5e] Curved connections are not supported. [STIMULATION:b71bb] Invalid interaction type. [STIMULATION:cc4d6] Invalid interaction type. [STIMULATION:f49b4] Invalid interaction type. [STIMULATION:f942e] Invalid interaction type. [STIMULATION:fc4a0] Invalid interaction type. [STIMULATION:c62a6] Invalid interaction type. [STIMULATION:d4412] Invalid interaction type. [STIMULATION:d8857] Invalid interaction type. [STIMULATION:id4cba6e2f] Invalid interaction type. [STIMULATION:ee407] Invalid interaction type. [STIMULATION:id588c311a] Invalid interaction type. [STIMULATION:fdf41] Invalid interaction type. [STIMULATION:a0af2] Invalid interaction type. [STIMULATION:a4880] Invalid interaction type. [STIMULATION:id87cba5a7] Invalid interaction type. [STIMULATION:id7fc5084b] Invalid interaction type. [CATALYSIS:a127f] Invalid interaction type. [STIMULATION:idffc2c9d5] Invalid interaction type. [STIMULATION:bf877] Invalid interaction type. [STIMULATION:fcc9a] Invalid interaction type. [STIMULATION:bc206] Invalid interaction type. [STIMULATION:ca269] Invalid interaction type. [STIMULATION:f0c99] Invalid interaction type. [STIMULATION:fd57f] Invalid interaction type. [STIMULATION:e5181] Invalid interaction type. [STIMULATION:aa781] Invalid interaction type. [STIMULATION:idb3180c79] Invalid interaction type. [STIMULATION:b6f5e] Invalid interaction type. [STIMULATION:e4e56] Invalid interaction type. [STIMULATION:id23e92074] Invalid interaction type. [STIMULATION:b5c77] Invalid interaction type. [STIMULATION:ec94a] Invalid interaction type. [STIMULATION:e292a] Invalid interaction type. [Label:e4d48] Label cannot be part of reaction. Tranforming to Unknown [Label:b866c] Label cannot be part of reaction. Tranforming to Unknown [Label:df158] Label cannot be part of reaction. Tranforming to Unknown [Label:c3304] Label cannot be part of reaction. Tranforming to Unknown [HeterodimerAssociationReaction:de2b5] Reaction should contain at least 2 reactants. GraphId: de2b5 [HeterodimerAssociationReaction:dc835] Reaction should contain at least 2 reactants. GraphId: dc835 [HeterodimerAssociationReaction:idd316c2a1] Reaction should contain at least 2 reactants. GraphId: idd316c2a1